Reaction: H2O + Lactose <-> D-Glucose + D-Galactose (SABIO-RK)
KEGG Reaction: R01100
MetaNetX Reaction: MNXR145406
Rhea Reaction: 10078

Arthrobacter sp.: beta-galactosidase (EC 3.2.1.23).
  H2O + Lactose => D-Glucose + D-Galactose; recombinant; pH 7, 5 °C; Vmax 4.167e-05 ± 1.833e-05 katal g^-1, kcat/Km(Lactose) 270 M^-1 s^-1, Km(Lactose) 0.0194 ± 0.002 M, concentration(Mg2+) 0.001 M, concentration(K+) 0.01 M, kcat 4.7 s^-1
Arthrobacter sp.: beta-galactosidase (EC 3.2.1.23), lacZ (Q7WTU5). Source: Biochemical characterization of a beta-galactosidase with a low temperature optimum obtained from an Antarctic arthrobacter isolate (PMID 12949099).
  Lactose + H2O => D-Galactose + D-Glucose; activated by Mg2+, K+; recombinant; pH 7, 18 °C; concentration(K+) 0.01 M, Vmax 0.0004667 ± 2.5e-05 katal g^-1, kcat/Km(Lactose) 530 M^-1 s^-1, concentration(Mg2+) 0.001 M, Km(Lactose) 0.0115 ± 0.0016 M, kcat 5.2 s^-1
Aspergillus niger: beta-galactosidase (EC 3.2.1.23), lacA (A2QAN3). Source: Structural features of Aspergillus niger β-galactosidase define its activity against glycoside linkages (PMID 28391618).
  Lactose + H2O => D-Glucose + D-Galactose; rate law Michaelis-Menten; recombinant; 40 °C; concentration(Lactose) 0.01 to 0.16 M, kcat/Km(Lactose) 2300 M^-1 s^-1, concentration(unknown compound) 0.002 to 0.04 mg/ml, kcat 214.9 ± 8.5 s^-1, Km(Lactose) 0.0925 ± 0.0074 M
  Lactose + H2O => D-Galactose + D-Glucose
  Lactose + H2O => D-Glucose + D-Galactose
  H2O + Lactose => D-Glucose + D-Galactose
Aspergillus oryzae: beta-galactosidase (EC 3.2.1.23), lacA (Q2UCU3). Source: Structural features of Aspergillus niger β-galactosidase define its activity against glycoside linkages (PMID 28391618).
  H2O + Lactose => D-Galactose + D-Glucose; rate law Michaelis-Menten; 40 °C; kcat 85.5 ± 4 s^-1, kcat/Km(Lactose) 800 M^-1 s^-1, concentration(Lactose) 0.01 to 0.16 M, Km(Lactose) 0.1184 ± 0.0103 M
Bacillus coagulans: beta-galactosidase (EC 3.2.1.23), A0A1L1XWG1. Source: A novel thermostable beta-galactosidase from Bacillus coagulans with excellent hydrolysis ability for lactose in whey (PMID 31477300).
  H2O + Lactose => D-Glucose + D-Galactose; rate law Product inhibition; recombinant; pH 6, 55 °C; concentration(Lactose) 0.02 M, concentration(D-Galactose) 0 to 0.1 M, Ki(D-Galactose) 0.02 M
  H2O + Lactose => D-Glucose + D-Galactose; rate law Product inhibition; recombinant; pH 6, 55 °C; Ki(D-Glucose) 0.4 M, concentration(Lactose) 0.02 M, concentration(D-Glucose) 0 to 0.5 M
Bifidobacterium bifidum: beta-galactosidase (EC 3.2.1.23), bbgII (A5A2I5), Q9F4D5, Q9L3L4, Q9F4D6. Source: The effect of cations on the hydrolysis of lactose and the transferase reactions catalysed by beta-galactosidase from six strains of lactic acid bacteria (PMID 8987531).
  H2O + Lactose => D-Glucose + D-Galactose; activated by Mg2+, Na+
  values for wildtype, pH 7.0, 30.0 °C: Km(Lactose) 0.002 M
Bifidobacterium bifidum: beta-galactosidase (EC 3.2.1.23), Q9F4D5, Q9L3L4, Q9F4D6, bbgII (A5A2I5). Source: The effect of cations on the hydrolysis of lactose and the transferase reactions catalysed by beta-galactosidase from six strains of lactic acid bacteria (PMID 8987531).
  H2O + Lactose => D-Galactose + D-Glucose; activated by Mg2+
  Lactose + H2O => D-Galactose + D-Glucose; activated by Mg2+
  values for wildtype, pH 7.0, 30.0 °C: Km(Lactose) 0.002 M
Bifidobacterium bifidum: beta-galactosidase (EC 3.2.1.23), Q9F4D6, bbgII (A5A2I5), Q9F4D5, Q9L3L4. Source: The effect of cations on the hydrolysis of lactose and the transferase reactions catalysed by beta-galactosidase from six strains of lactic acid bacteria (PMID 8987531).
  Lactose + H2O => D-Glucose + D-Galactose; pH 7, 30 °C; concentration(unknown compound) 1.117e-05 katal l^-1, Km(Lactose) 0.002 M, concentration(Lactose) 0.001 to 0.1 M
Bifidobacterium bifidum: beta-galactosidase (EC 3.2.1.23), Q9F4D6, Q9F4D5, bbgII (A5A2I5), Q9L3L4. Source: The effect of cations on the hydrolysis of lactose and the transferase reactions catalysed by beta-galactosidase from six strains of lactic acid bacteria (PMID 8987531).
  Lactose + H2O => D-Galactose + D-Glucose; activated by K+, Mg2+
  H2O + Lactose => D-Galactose + D-Glucose; activated by Na+, Mg2+, K+
  values for wildtype, pH 7.0, 30.0 °C: Km(Lactose) 0.002 M
Escherichia coli: beta-galactosidase (EC 3.2.1.23).
  H2O + Lactose => D-Galactose + D-Glucose; pH 7.6, 30 °C; Km(Lactose) 0.00135 ± 0.00012 M, Vmax 0.000515 ± 1.783e-05 mol s^-1 g^-1
  Lactose + H2O => D-Galactose + D-Glucose; pH 7.6, 30 °C; Vmax 0.000238 ± 9.5e-06 mol s^-1 g^-1, Km(Lactose) 0.00114 ± 0.00013 M
  H2O + Lactose => D-Galactose + D-Glucose; pH 7.6, 30 °C; Vmax 2.95e-05 ± 3.333e-06 mol s^-1 g^-1, Km(Lactose) 0.0133 ± 0.00335 M
  H2O + Lactose => D-Galactose + D-Glucose; pH 7.6, 30 °C; Km(Lactose) 0.00681 ± 0.00648 M, Vmax 1.583e-05 ± 5.833e-06 mol s^-1 g^-1
  H2O + Lactose => D-Glucose + D-Galactose; pH 6.5, 30 °C; Km(Lactose) 0.0054 M, Vmax 1.25e-08 mol s^-1 g^-1
  Lactose + H2O => D-Galactose + D-Glucose; rate law Noncompetitive product inhibition; pH 6.5, 30 °C; concentration(D-Glucose) 0 to 0.0556 M, Ki(D-Glucose) 0.076 M
  Lactose + H2O => D-Galactose + D-Glucose; rate law Noncompetitive product inhibition; pH 6.5, 30 °C; Ki(D-Glucose) 0.07 M, concentration(D-Glucose) 0 to 0.0556 M
Escherichia coli: beta-galactosidase (EC 3.2.1.23), lacZ (P00722). Source: Hydrolysis of lactose by immobilized microorganisms (PMID 13709).
  H2O + Lactose => D-Galactose + D-Glucose; pH 6.5, 30 °C; Km(Lactose) 0.0054 M, Vmax 1.833e-05 mol s^-1 g^-1
Kluyveromyces lactis: beta-galactosidase (EC 3.2.1.23).
  H2O + Lactose => D-Galactose + D-Glucose; pH 6.5, 30 °C; Km(Lactose) 0.03 M, Vmax 1.383e-05 mol s^-1 g^-1
  H2O + Lactose => D-Galactose + D-Glucose; pH 6.5, 30 °C; Km(Lactose) 0.03 M, Vmax 5.5e-06 mol s^-1 g^-1
  H2O + Lactose => D-Galactose + D-Glucose; rate law Noncompetitive product inhibition; pH 6.5, 30 °C; Ki(D-Glucose) 0.38 M, concentration(D-Glucose) 0 to 0.0762 M
  H2O + Lactose => D-Glucose + D-Galactose; rate law Mixed product inhibition; pH 6.5, 30 °C; Ki(D-Galactose) 0.046 M, Ki(D-Galactose) 0.103 M
Kluyveromyces lactis: beta-galactosidase (EC 3.2.1.23), LAC4 (P00723). Source: Hydrolysis of lactose by immobilized microorganisms (PMID 13709).
  Lactose + H2O => D-Glucose + D-Galactose; rate law Noncompetitive product inhibition; pH 6.5, 30 °C; concentration(D-Glucose) 0 to 0.0762 M, Ki(D-Glucose) 0.34 M
  Lactose + H2O => D-Galactose + D-Glucose; rate law Mixed product inhibition; pH 6.5, 30 °C; Ki(D-Galactose) 0.047 M, Ki(D-Galactose) 0.103 M
Lactobacillus casei: beta-galactosidase (EC 3.2.1.23), LSEI_0384 (Q03C30). Source: The effect of cations on the hydrolysis of lactose and the transferase reactions catalysed by beta-galactosidase from six strains of lactic acid bacteria (PMID 8987531).
  Lactose + H2O => D-Glucose + D-Galactose; pH 7, 30 °C; concentration(Lactose) 0.001 to 0.1 M, Km(Lactose) 0.004 M, concentration(unknown compound) 1.117e-05 katal l^-1
  Lactose + H2O => D-Glucose + D-Galactose; activated by Mg2+
  H2O + Lactose => D-Galactose + D-Glucose; activated by Mg2+
  Lactose + H2O => D-Glucose + D-Galactose; activated by Mg2+, Na+
  Lactose + H2O => D-Galactose + D-Glucose; activated by K+, Mg2+
  H2O + Lactose => D-Glucose + D-Galactose; activated by Mg2+, K+, Na+
Lactobacillus delbrueckii subsp. bulgaricus: beta-galactosidase (EC 3.2.1.23).
  H2O + Lactose => D-Glucose + D-Galactose; pH 6.5, 30 °C; Km(Lactose) 0.0042 M, Vmax 0.0002167 mol s^-1 g^-1
  H2O + Lactose => D-Glucose + D-Galactose; rate law Noncompetitive product inhibition; pH 6.5, 30 °C; concentration(D-Glucose) 0 to 0.1067 M, Ki(D-Glucose) 0.23 M
  Lactose + H2O => D-Galactose + D-Glucose; rate law Noncompetitive product inhibition; pH 6.5, 30 °C; concentration(D-Glucose) 0 to 0.1067 M, Ki(D-Glucose) 0.23 M
Lactobacillus delbrueckii subsp. bulgaricus: beta-galactosidase (EC 3.2.1.23), lacZ (P0C1Y0). Source: Hydrolysis of lactose by immobilized microorganisms (PMID 13709).
  Lactose + H2O => D-Glucose + D-Galactose; pH 6.5, 30 °C; Km(Lactose) 0.0042 M, Vmax 4.833e-06 mol s^-1 g^-1
Lactobacillus delbrueckii subsp. bulgaricus: beta-galactosidase (EC 3.2.1.23), lacZ (P0C1Y0), lacZ (Q1G9Z4). Source: The effect of cations on the hydrolysis of lactose and the transferase reactions catalysed by beta-galactosidase from six strains of lactic acid bacteria (PMID 8987531).
  H2O + Lactose => D-Galactose + D-Glucose; pH 7, 30 °C; concentration(Lactose) 0.001 to 0.1 M, Km(Lactose) 0.079 M, concentration(unknown compound) 1.117e-05 katal l^-1
  H2O + Lactose => D-Glucose + D-Galactose; activated by Mg2+
  H2O + Lactose => D-Galactose + D-Glucose; activated by Mg2+, K+
Lactobacillus delbrueckii subsp. bulgaricus: beta-galactosidase (EC 3.2.1.23), lacZ (Q1G9Z4), lacZ (P0C1Y0). Source: The effect of cations on the hydrolysis of lactose and the transferase reactions catalysed by beta-galactosidase from six strains of lactic acid bacteria (PMID 8987531).
  H2O + Lactose => D-Galactose + D-Glucose; activated by Mg2+
  H2O + Lactose => D-Galactose + D-Glucose; activated by Na+, Mg2+
  H2O + Lactose => D-Galactose + D-Glucose; activated by Na+, Mg2+, K+
  values for wildtype, pH 7.0, 30.0 °C: Km(Lactose) 0.079 M
Lactococcus lactis subsp. lactis: beta-galactosidase (EC 3.2.1.23), lacZ (Q48727). Source: The effect of cations on the hydrolysis of lactose and the transferase reactions catalysed by beta-galactosidase from six strains of lactic acid bacteria (PMID 8987531).
  Lactose + H2O => D-Galactose + D-Glucose; pH 7, 30 °C; Km(Lactose) 0.002 M, concentration(Lactose) 0.001 to 0.1 M, concentration(unknown compound) 1.117e-05 katal l^-1
  Lactose + H2O => D-Glucose + D-Galactose; activated by Mg2+
  H2O + Lactose => D-Galactose + D-Glucose; activated by Na+, Mg2+
  Lactose + H2O => D-Galactose + D-Glucose; activated by Mg2+, K+
  Lactose + H2O => D-Galactose + D-Glucose; activated by K+, Mg2+, Na+
Pantoea agglomerans: beta-galactosidase (EC 3.2.1.23), lacZ (A3FEW8). Source: A novel beta-galactosidase capable of glycosyl transfer from Enterobacter agglomerans B1 (PMID 17336932).
  H2O + Lactose => D-Galactose + D-Glucose; 37 °C; Vmax 4.833e-05 M s^-1, Km(Lactose) 0.114 M
Pediococcus pentosaceus: beta-galactosidase (EC 3.2.1.23), PEPE_0205 (Q03HL6), PEPE_0204 (Q03HL7). Source: The effect of cations on the hydrolysis of lactose and the transferase reactions catalysed by beta-galactosidase from six strains of lactic acid bacteria (PMID 8987531).
  H2O + Lactose => D-Galactose + D-Glucose; pH 7, 30 °C; Km(Lactose) 0.007 M, concentration(unknown compound) 1.117e-05 katal l^-1, concentration(Lactose) 0.001 to 0.1 M
  H2O + Lactose => D-Galactose + D-Glucose; activated by Mg2+
Pediococcus pentosaceus: beta-galactosidase (EC 3.2.1.23), PEPE_0204 (Q03HL7), PEPE_0205 (Q03HL6). Source: The effect of cations on the hydrolysis of lactose and the transferase reactions catalysed by beta-galactosidase from six strains of lactic acid bacteria (PMID 8987531).
  H2O + Lactose => D-Glucose + D-Galactose; activated by Mg2+
  H2O + Lactose => D-Glucose + D-Galactose; activated by Mg2+, Na+
  Lactose + H2O => D-Glucose + D-Galactose; activated by K+, Mg2+
  Lactose + H2O => D-Glucose + D-Galactose; activated by Mg2+, K+, Na+
  values for wildtype, pH 7.0, 30.0 °C: Km(Lactose) 0.007 M
Raphanus sativus: beta-galactosidase (EC 3.2.1.23).
  Lactose + H2O => D-Glucose + D-Galactose; rate law Michaelis-Menten; pH 4, 37 °C; concentration(Lactose) 0 to 0.005 M, Vmax 9.417e-05 mol s^-1 g^-1, Km(Lactose) 0.00855 M
Streptococcus thermophilus: beta-galactosidase (EC 3.2.1.23), lacZ (P23989). Source: The effect of cations on the hydrolysis of lactose and the transferase reactions catalysed by beta-galactosidase from six strains of lactic acid bacteria (PMID 8987531).
  H2O + Lactose => D-Galactose + D-Glucose; pH 7, 50 °C; Km(Lactose) 0.006 M, concentration(unknown compound) 1.117e-05 katal l^-1, concentration(Lactose) 0.001 to 0.1 M
  Lactose + H2O => D-Glucose + D-Galactose; activated by Mg2+
  H2O + Lactose => D-Glucose + D-Galactose; activated by Mg2+
  Lactose + H2O => D-Galactose + D-Glucose; activated by Na+, Mg2+
  H2O + Lactose => D-Glucose + D-Galactose; activated by Mg2+, K+
  Lactose + H2O => D-Glucose + D-Galactose; activated by Mg2+, Na+, K+
Trichoderma reesei: beta-galactosidase (EC 3.2.1.23), bga1 (Q70SY0). Source: Characterization of the bga1-encoded glycoside hydrolase family 35 beta-galactosidase of Hypocrea jecorina with galacto-beta-D-galactanase activity (PMID 17381511).
  H2O + Lactose => D-Galactose + D-Glucose; rate law Michaelis-Menten; recombinant; pH 5, 30 °C; Km(Lactose) 0.00879 ± 0.001 M, kcat/Km(Lactose) 0.23 ± 0.02 l g^-1 s^-1, concentration(unknown compound) 0.001 mg/ml, kcat 0.69 ± 0.02 s^-1, Vmax 5.78e-06 ± 1.6e-07 mol s^-1 g^-1